EC 1.2.1.80: long-chain acyl-[acyl-carrier-protein] reductase (BRENDA)
Reaction: a long-chain aldehyde + an [acyl-carrier protein] + NAD(P)+ = a long-chain acyl-[acyl-carrier protein] + NAD(P)H + H+
Class: Oxidoreductases > Acting on the aldehyde or oxo group of donors > With NAD+ or NADP+ as acceptor
Synonyms: AAR, acyl-ACP reductase, acyl-acyl carrier protein reductase, AtFAR6, CpFAS1 acyl reductase, CpFAS1-R, fatty aldehyde-generating acyl-ACP reductase, Npun_R1710
KEGG pathways: Biosynthesis of secondary metabolites
MetaCyc pathways: alkane biosynthesis I; heptadecane biosynthesis

Protein in Synechococcus elongatus: studied in [Schirmer 2010, Kim 2019]; Synpcc7942_1594 (Q54765) [Gao 2020, Sharma 2021]
Natural substrates and products in Synechococcus elongatus: fatty acyl-[acyl carrier protein] + NAD(P)H + H+ -> fatty aldehyde + acyl carrier protein + NAD(P)+ (kinetically preferred and likely the in vivo substrate) [Schirmer 2010]; a long-chain aldehyde + an [acyl-carrier protein] + NAD(P)+ -> a long-chain acyl-[acyl-carrier protein] + NAD(P)H + H+ [Kim 2019]
Substrates and products in Synechococcus elongatus: does not reduce acyl-CoA [Schirmer 2010]; oleoyl-[acyl carrier protein] + NAD(P)H + H+ -> oleic aldehyde + acyl carrier protein + NAD(P)+ [Schirmer 2010]; stearoyl-CoA + NADPH + H+ -> octadecanal + CoA + NADP+ [Gao 2020]; palmitoyl-CoA + NADPH + H+ -> hexadecanal + CoA + NADP+ [Sharma 2021]
Cofactors in Synechococcus elongatus: NAD(P)H [Schirmer 2010]; NADPH [Gao 2020, Sharma 2021]
Metals and ions in Synechococcus elongatus: Mg2+ (2 mM used in assay conditions) [Sharma 2021]
KM in Synechococcus elongatus: 0.0079 mM for oleoyl-[acyl carrier protein] (pH and temperature not specified in the publication) [Schirmer 2010]
Function in Synechococcus elongatus: physiological function (the enzyme is involved in an alkane biosynthesis pathway. It forms a complex with aldehyde-deformylating oxygenase that efficiently converts long chain fatty acyl-ACP/fatty acyl-CoA into hydrocarbon) [Gao 2020]
Variants in Synechococcus elongatus: C294S (the mutant avoids spontaneous formation of the acyl-enzyme intermediate) [Gao 2020]; K80A (the mutant does not bind to aldehyde-deformylating oxygenase) [Gao 2020]; R73A (the mutant does not bind to aldehyde-deformylating oxygenase) [Gao 2020]; R79A (the mutant does not bind to aldehyde-deformylating oxygenase) [Gao 2020]; Y247A (the inactive mutant does not bind to aldehyde-deformylating oxygenase) [Gao 2020]; Y247F (the mutant shows strongly increased activity compared to the wild type enzyme) [Gao 2020]
Subunits in Synechococcus elongatus: x * 38000, SDS-PAGE [Sharma 2021]; x * 40297, calculated from amino acid sequence [Sharma 2021]
Thermal stability in Synechococcus elongatus: 42.8 °C (melting temperature) [Sharma 2021]
Crystal structure in Synechococcus elongatus: ligand-free enzyme and three complex structures in which the enzyme binds to aldehyde-deformylating oxygenase and various ligands (stearoyl-CoA, NADPH, thioester), hanging drop vapor diffusion method, using 0.1 M citric acid, pH6.0, and 1 M (NH4)2SO4 (ligand-free enzyme) or 0.1 M HEPES, pH 7.5, and 20% (w/v) PEG8000 (enzyme in complex with ligands) [Gao 2020]; sitting-drop vapor diffusion method at 18°C, structure of the ligand-free enzyme, and three acyl-acyl carrier protein reductase/aldehyde-deformylating oxygenase complex structures in which acyl-acyl carrier protein reductase bind various ligands [Gao 2020]
Cloning in Synechococcus elongatus: expressed in Rhodococcus opacus strain ROP3 [Kim 2019]; expressed in Escherichia coli BL21(DE3) cells [Gao 2020]; expressed in Escherichia coli [Sharma 2021]
Purification in Synechococcus elongatus: Ni affinity column chromatography [Gao 2020]; Ni-NTA resin column chromatography and Superdex 200 gel filtration [Sharma 2021]
Names used in Synechococcus elongatus: AAR [Schirmer 2010, Kim 2019, Gao 2020, Sharma 2021]; acyl-ACP reductase [Schirmer 2010, Kim 2019, Gao 2020, Sharma 2021]; acyl-acyl carrier protein reductase [Schirmer 2010, Gao 2020, Sharma 2021]; acyl-acyl carrier protein (acyl-ACP) reductase [Gao 2020]

Protein in Arabidopsis thaliana: studied in [Doan 2012]
Substrates and products in Arabidopsis thaliana: hexadecanoyl-[acyl-carrier protein] + NAD(P)H + H+ -> hexadecanal + acyl-carrier protein + NAD(P)+ (acyl-CoA and acyl-ACP can serve as substrates; product: hexadecanal is a reaction intermediate that is further converted into hexadecanol) [Doan 2012]; in Saccharomyces cerevisiae overexpressed truncated version of AtFAR6, which lacks the N-terminal extension, produces C16:0 primary fatty alcohol as well as C18:0 fatty alcohols much more efficiently than the full length protein [Doan 2012]
Cofactors in Arabidopsis thaliana: no significant activity of truncated mAtFAR6 observed when NADH is used as cofactor [Doan 2012]; NADPH [Doan 2012]
KM in Arabidopsis thaliana: 0.00148 mM for hexadecanoyl-[acyl-carrier protein] (pH 7.0, at 30°C) [Doan 2012]
Localisation in Arabidopsis thaliana: chloroplast (transient expression of fusion proteins of AtFAR6 and yellow fluorescent protein in Nicotiana sp. leaves show that AtFAR6 is chloroplast-localized) [Doan 2012]
Source tissue in Arabidopsis thaliana: flower (AtFAR6 promoter active in epidermis, endothecium and tapetum of anthers, histochemical staining of AtFAR6 promoter-GUS reporter gene activity) [Doan 2012]; no AtFAR6 promoter-GUS reporter gene activity in the inner cortex, vascular bundles or flower microspores [Doan 2012]; plant epidermis (AtFAR6 promoter active in stem layer, histochemical staining of AtFAR6 promoter-GUS reporter gene activity) [Doan 2012]; receptacle (AtFAR6 promoter active in the replum and receptacle of siliques) [Doan 2012]; root cap (throughout lateral and primary root development, histochemical staining of AtFAR6 promoter-GUS reporter gene activity) [Doan 2012]; root primordium (histochemical staining of AtFAR6 promoter-GUS reporter gene activity) [Doan 2012]
pH range in Arabidopsis thaliana: 4-10 (truncated mAtFAR6 protein) [Doan 2012]
Cloning in Arabidopsis thaliana: AtFAR6 full length version and a truncated version, mAtFAR6, which lacks the chloroplast transit peptide sequence expressed in Escherichia coli, both enzymes fused at the C-terminus to a His Tag containing maltose binding protein [Doan 2012]; AtFAR6 full length version and a truncated version, mAtFAR6, which lacks the chloroplast transit peptide sequence subcloned into the pYES-DEST52 plasmid downstream of the GAL1 promoter and transformed into Saccharomyces cerevisiae W303-1A strain [Doan 2012]
Purification in Arabidopsis thaliana: in Escherichia coli expressed AtFAR6 and mAtFAR6 purified by a HisTrap HP column BioLogic LP liquid chromatography system [Doan 2012]
Names used in Arabidopsis thaliana: AtFAR6 [Doan 2012]

Protein in Nostoc punctiforme: Npun_R1710 (B2J1M0) [Warui 2015]
Substrates and products in Nostoc punctiforme: stearoyl-[acyl-carrier protein] + NAD(P)H + H+ -> stearylaldehyde + an [acyl-carrier protein] + NAD(P)+ (product: the enzyme specifically transfers the pro-R hydride of NADPH to the Cys294-thioester intermediate to afford its aldehyde product) [Warui 2015]
Cofactors in Nostoc punctiforme: NAD(P)H [Warui 2015]
Metals and ions in Nostoc punctiforme: K+ (K+, NH4+, and Rb+ at 0.2 M activate up to 20fold. Inhibitory at hiher concentrations) [Warui 2015]; NH4+ (K+, NH4+, and Rb+ at 0.2 M activate up to 20fold. Inhibitory at hiher concentrations) [Warui 2015]; Rb+ (K+, NH4+, and Rb+ at 0.2 M activate up to 20fold. Inhibitory at hiher concentrations) [Warui 2015]
Inhibitors (-) in Nostoc punctiforme: K+ (K+, NH4+, and Rb+ at 0.2 M activate up to 20fold. Inhibitory at higher concentrations) [Warui 2015]; NH4+ (K+, NH4+, and Rb+ at 0.2 M activate up to 20fold. Inhibitory at higher concentrations) [Warui 2015]; Rb+ (K+, NH4+, and Rb+ at 0.2 M activate up to 20fold. Inhibitory at higher concentrations) [Warui 2015]
KM in Nostoc punctiforme: 0.024 mM for stearoyl-[acyl-carrier protein] (presence of potassium ions, pH 7.6, 37°C) [Warui 2015]; 0.027 mM for stearoyl-[acyl-carrier protein] (pH 7.6, 37°C) [Warui 2015]
kcat in Nostoc punctiforme: 0.0003 s-1 for stearoyl-[acyl-carrier protein] (pH 7.6, 37°C) [Warui 2015]; 0.0028 s-1 for stearoyl-[acyl-carrier protein] (presence of potassium ions, pH 7.6, 37°C) [Warui 2015]
Function in Nostoc punctiforme: physiological function (enzyme and aldehyde-deformylating oxygenase ADO form a tight isolable complex with a Kd of 3 microM. When the aldehyde substrate is supplied to ADO by acyl-acyl carrier protein reductase, efficient in vitro turnover is observed in the absence of solubilizing agents. Catalysis by acyl-acyl carrier protein reductase proceeds via formation of a covalent intermediate involving residue C294. The enzyme specifically transfers the pro-R hydride of NADPH to the Cys294-thioester intermediate to afford its aldehyde product) [Warui 2015]
Source tissue in Nostoc punctiforme: commercial preparation (codon-optimized gene for expression in Escherichia coli) [Warui 2015]
Cloning in Nostoc punctiforme: expession in Escherichia coli [Warui 2015]
Names used in Nostoc punctiforme: Npun_R1710 [Warui 2015]

Protein in Cryptosporidium parvum: studied in [Zhu 2010]
Natural substrates and products in Cryptosporidium parvum: fatty acyl-[acyl-carrier protein] + NAD(P)H + H+ -> fatty aldehyde + acyl-carrier protein + NAD(P)+ [Zhu 2010]
Substrates and products in Cryptosporidium parvum: fatty acyl-CoA + NAD(P)H + H+ -> fatty aldehyde + CoA + NAD(P)+ (CpFAS1-R can only utilize very long chain fatty acyl-CoAs as substrates, with activity on C26 > C24 > C22 > C20, but no activity on C18 and C16 or fewer carbons; product: since aldehydes are toxic to cells it is very likely that the fatty aldehyde is immediately transformed into the corresponding alcohol by the enzyme complex) [Zhu 2010]; hexacosanoyl-CoA + NAD(P)H + H+ -> hexacosanal + CoA + NAD(P)+ [Zhu 2010]; because of technical difficulties in preparing the native substrates for CpFAS1-R, which are very long chain fatty acyl-ACPs, long chain and very long chain fatty acyl-CoAs are used as substrates to assay CpFAS1-R activity [Zhu 2010]
Cofactors in Cryptosporidium parvum: NADH [Zhu 2010]; NADPH (preferred cofactor) [Zhu 2010]
KM in Cryptosporidium parvum: 0.91 mM for hexacosanoyl-CoA (pH 7.2, temperature not specified in the publication) [Zhu 2010]
kcat in Cryptosporidium parvum: 0.077 s-1 for hexacosanoyl-CoA (pH 7.2, temperature not specified in the publication) [Zhu 2010]
Function in Cryptosporidium parvum: metabolism (C-terminal CpFAS1-R enzyme belongs to a multifunctional Type I fatty acid synthase, CpFAS1, with at least 21 enzymatic domains, this megasynthase is predicted to function as a fatty acyl elongase) [Zhu 2010]
Cloning in Cryptosporidium parvum: in a Rosetta bacterial strain serving as an expression host for the maltose-binding protein-CpFAS1-R fusion protein [Zhu 2010]
Purification in Cryptosporidium parvum: to homogeneity as a maltose-binding protein-fusion protein by amylose-resin based affinity chromatography [Zhu 2010]
Application in Cryptosporidium parvum: drug development (since the giant CpFAS1 and polyketide synthase CpPKS1 are structurally and functionally different from human Type I FAS, these parasite megasynthases may serve as novel drug targets, also because CpFAS1 and CpPKS1 utilize R domains to release final products) [Zhu 2010]
Names used in Cryptosporidium parvum: CpFAS1 acyl reductase [Zhu 2010]; CpFAS1-R [Zhu 2010]

Protein in Synechococcus sp.: orf1594 or sll0209 [Schirmer 2010]
Natural substrates and products in Synechococcus sp.: hexadecanoyl-[acyl-carrier protein] + NAD(P)H + H+ -> hexadecanal + acyl-carrier protein + NAD(P)+ (acyl-ACP is kinetically preferred and is likely the in vivo substrate) [Schirmer 2010]
Substrates and products in Synechococcus sp.: hexadecanoyl-[acyl-carrier protein] + NAD(P)H + H+ -> hexadecanal + acyl-carrier protein + NAD(P)+ (substrate selectivity) [Schirmer 2010]
Cofactors in Synechococcus sp.: NAD(P)H [Schirmer 2010]
Variants in Synechococcus sp.: replacement of the PC7942_orf1593 and 1594 orthologues in Synechocystis sp. PCC6803, where the orthologous genes apparently form only a bicistronic operon, with a kanamycin-resistance cassette. This replacement abolishes the presence of alkanes in the extracts of photoautoptrophically grown cells. PCC7942_orf 1593 and orf1594 coexpression in an Escherichia coli strain devoid of acyl-CoAs leads to very similar levels of hydrocarbon production, comparable to those in an Escherichia coli wild-type strain [Schirmer 2010]
Cloning in Synechococcus sp.: expression of strain PCC7942 orf1593 and orf1594, the latter encoding an aldehde decarbonylase, both separately and together in Escherichia coli. Extracts of recombinant PCC7942_orf1594-expressing cells contain substantial quantities of evenchain fatty aldehydes and fatty alcohols, whereas coexpression of both PCC7942_orf1593 and orf1594 results in the production of odd chain alkanes and alkenes, as well as even-chain fatty aldehydes and fatty alcohols. Orf1593 and orf1594 appear to be part of a larger operon that contains a gene encoding a subunit of the acetyl-CoA carboxylase, accA, which is essential for growth [Schirmer 2010]
Names used in Synechococcus sp.: AAR [Schirmer 2010]; acyl-ACP reductase [Schirmer 2010]; fatty aldehyde-generating acyl-ACP reductase [Schirmer 2010]

Protein in Synechocystis sp. PCC 6803: studied in [Kaczmarzyk 2018]
Natural substrates and products in Synechocystis sp. PCC 6803: oleoyl-[acyl carrier protein] + NADPH + H+ -> oleic aldehyde + acyl carrier protein + NADP+ [Kaczmarzyk 2018]; palmitoyl-[acyl carrier protein] + NADPH + H+ -> hexadecanal + acyl carrier protein + NADP+ [Kaczmarzyk 2018]; stearoyl-[acyl carrier protein] + NADPH + H+ -> stearoylaldehyde + acyl carrier protein + NADP+ [Kaczmarzyk 2018]
Cofactors in Synechocystis sp. PCC 6803: NADPH [Kaczmarzyk 2018]
Names used in Synechocystis sp. PCC 6803: AAR [Kaczmarzyk 2018]; acyl-ACP reductase [Kaczmarzyk 2018]; fatty acyl-ACP reductase [Kaczmarzyk 2018]; sll0209 [Kaczmarzyk 2018]

Protein in Synechococcus elongatus PCC 7942: studied in [Schirmer 2010]; Synpcc7942_1594 (Q54765) [Gao 2020, Sharma 2021]
Natural substrates and products in Synechococcus elongatus PCC 7942: fatty acyl-[acyl carrier protein] + NAD(P)H + H+ -> fatty aldehyde + acyl carrier protein + NAD(P)+ (kinetically preferred and likely the in vivo substrate) [Schirmer 2010]
Substrates and products in Synechococcus elongatus PCC 7942: does not reduce acyl-CoA [Schirmer 2010]; oleoyl-[acyl carrier protein] + NAD(P)H + H+ -> oleic aldehyde + acyl carrier protein + NAD(P)+ [Schirmer 2010]; stearoyl-CoA + NADPH + H+ -> octadecanal + CoA + NADP+ [Gao 2020]; palmitoyl-CoA + NADPH + H+ -> hexadecanal + CoA + NADP+ [Sharma 2021]

Protein in Oryza sativa: studied in [Kaczmarzyk 2018]
Natural substrates and products in Oryza sativa: palmitoyl-[acyl carrier protein] + NADPH + H+ -> hexadecanal + acyl carrier protein + NADP+ (specific substrate) [Kaczmarzyk 2018]
Cofactors in Oryza sativa: NADPH [Kaczmarzyk 2018]
Cloning in Oryza sativa: expressed in Synechocystis sp. PCC 6803 [Kaczmarzyk 2018]
Names used in Oryza sativa: acyl-ACP reductase [Kaczmarzyk 2018]; DPW (gene name, defective pollen wall) [Kaczmarzyk 2018]; fatty acyl-ACP reductase [Kaczmarzyk 2018]

Protein in Synechococcus sp. PCC 7942: orf1594 or sll0209 [Schirmer 2010]
Natural substrates and products in Synechococcus sp. PCC 7942: hexadecanoyl-[acyl-carrier protein] + NAD(P)H + H+ -> hexadecanal + acyl-carrier protein + NAD(P)+ (acyl-ACP is kinetically preferred and is likely the in vivo substrate) [Schirmer 2010]
Substrates and products in Synechococcus sp. PCC 7942: hexadecanoyl-[acyl-carrier protein] + NAD(P)H + H+ -> hexadecanal + acyl-carrier protein + NAD(P)+ (substrate selectivity) [Schirmer 2010]

Protein in Nostoc punctiforme ATCC 29133: Npun_R1710 (B2J1M0) [Warui 2015]
Substrates and products in Nostoc punctiforme ATCC 29133: stearoyl-[acyl-carrier protein] + NAD(P)H + H+ -> stearylaldehyde + an [acyl-carrier protein] + NAD(P)+ (product: the enzyme specifically transfers the pro-R hydride of NADPH to the Cys294-thioester intermediate to afford its aldehyde product) [Warui 2015]

References:
[Schirmer 2010] Schirmer, A.; Rude, M.A.; Li, X.; Popova, E.; del Cardayre, S.B. Microbial biosynthesis of alkanes (2010), Science, 329, 559-562.
[Doan 2012] Doan, T.T.; Domergue, F.; Fournier, A.E.; Vishwanath, S.J.; Rowland, O.; Moreau, P.; Wood, C.C.; Carlsson, A.S.; Hamberg, M.; Hofvander, P. Biochemical characterization of a chloroplast localized fatty acid reductase from Arabidopsis thaliana (2012), Biochim. Biophys. Acta, 1821, 1244-1255.
[Zhu 2010] Zhu, G.; Shi, X.; Cai, X. The reductase domain in a Type i fatty acid synthase from the apicomplexan Cryptosporidium parvum: Restricted substrate preference towards very long chain fatty acyl thioesters (2010), BMC Biochem., 11, 46.
[Warui 2015] Warui, D.M.; Pandelia, M.E.; Rajakovich, L.J.; Krebs, C.; Bollinger, J.M.; Booker, S.J. Efficient delivery of long-chain fatty aldehydes from the Nostoc punctiforme acyl-acyl carrier protein reductase to its cognate aldehyde-deformylating oxygenase (2015), Biochemistry, 54, 1006-1015.
[Kaczmarzyk 2018] Kaczmarzyk, D.; Cengic, I.; Yao, L.; Hudson, E.P. Diversion of the long-chain acyl-ACP pool in Synechocystis to fatty alcohols through CRISPRi repression of the essential phosphate acyltransferase PlsX (2018), Metab. Eng., 45, 59-66 .
[Kim 2019] Kim, H.M.; Chae, T.U.; Choi, S.Y.; Kim, W.J.; Lee, S.Y. Engineering of an oleaginous bacterium for the production of fatty acids and fuels (2019), Nat. Chem. Biol., 15, 721-729 .
[Gao 2020] Gao, Y.; Zhang, H.; Fan, M.; Jia, C.; Shi, L.; Pan, X.; Cao, P.; Zhao, X.; Chang, W.; Li, M. Structural insights into catalytic mechanism and product delivery of cyanobacterial acyl-acyl carrier protein reductase (2020), Nat. Commun., 11, 1525 .
[Sharma 2021] Sharma, A.; Shakeel, T.; Gupta, M.; Rajacharya, G.; Yazdani, S. Biophysical and structural studies reveal marginal stability of a crucial hydrocarbon biosynthetic enzyme acyl ACP reductase (2021), Sci. Rep., 11, 12045 .